superpathway of menaquinol-7 biosynthesis

Organisms with evidence: Arabidopsis thaliana, Pseudomonas aeruginosa, Vibrio cholerae, Bacillus subtilis, Escherichia coli str. K-12 substr. MG1655, Yersinia enterocolitica, Catharanthus roseus, Enterococcus faecalis, Synechocystis sp. PCC 6803, Mycobacterium tuberculosis H37Rv, Geobacillus stearothermophilus
Source: MetaCyc
The source copy stores no step order; order and directions below are inferred from shared metabolites.

Reaction steps:
1. chorismate <=> isochorismate (EC 5.4.4.2; ISOCHORSYN-RXN)
   enzyme: isochorismate synthase [Arabidopsis thaliana], encoded by ICS1 (At1g74710); located in chloroplast
   enzyme: isochorismate synthase [Pseudomonas aeruginosa], encoded by pchA (PA4231)
   enzyme: vibriobactin-specific isochorismate synthase [Vibrio cholerae], encoded by vibC (VC_0773)
   enzyme: isochorismate synthase [Bacillus subtilis], encoded by menF (BSU30830), dhbC (BSU31990)
   enzyme: isochorismate synthase, gene not recorded; cofactors: Mg2+
   enzyme: isochorismate synthase [Escherichia coli], encoded by entC (b0593); cofactors: Mg2+
   enzyme: isochorismate synthase [Escherichia coli], encoded by menF (b2265); cofactors: Mg2+; inhibited by N-ethylmaleimide, 2-mercaptoethanol, L-dithiothreitol; located in cytosol
   enzyme: isochorismate synthase [Yersinia enterocolitica], encoded by irp9 (Q9X9I8)
   enzyme: isochorismate synthase [Catharanthus roseus], encoded by ICS
2. H+ + isochorismate + 2-oxoglutarate => 2-succinyl-5-enolpyruvoyl-6-hydroxy-3-cyclohexene-1-carboxylate + CO2 (EC 2.2.1.9; 2.5.1.64-RXN)
   enzyme: 2-succinyl-6-hydroxy-2,4-cyclohexadiene-1-carboxylate synthase, gene not recorded (protein PHYLLO [multifunctional])
   enzyme: 2-succinyl-5-enolpyruvyl-6-hydroxy-3-cyclohexene-1-carboxylate synthase [Bacillus subtilis], encoded by menD (BSU30820)
   enzyme: 2-succinyl-5-enolpyruvyl-6-hydroxy-3-cyclohexene-1-carboxylate synthase, gene not recorded; cofactors: thiamine diphosphate, Mn2+
   enzyme: 2-succinyl-5-enolpyruvyl-6-hydroxy-3-cyclohexene-1-carboxylate synthase [Escherichia coli], encoded by menD (b2264); cofactors: thiamine diphosphate, Mg2+, Mn2+; inhibited by tetrahydrothiamine diphosphate
   enzyme: 2-succinyl-5-enolpyruvyl-6-hydroxy-3-cyclohexene-1-carboxylate synthase [Enterococcus faecalis], encoded by menD (EF_0448)
   enzyme: 2-succinyl-5-enolpyruvyl-6-hydroxy-3-cyclohexene-1-carboxylate synthase [Synechocystis sp. PCC 6803], encoded by menD (sll0603)
   enzyme: 2-succinyl-5-enolpyruvyl-6-hydroxy-3-cyclohexene-1-carboxylate synthase [Arabidopsis thaliana], encoded by PHYLLO; located in chloroplast
3. 2-succinyl-5-enolpyruvoyl-6-hydroxy-3-cyclohexene-1-carboxylate => (1R,6R)-6-hydroxy-2-succinylcyclohexa-2,4-diene-1-carboxylate + pyruvate (EC 4.2.99.20; RXN-9310)
   enzyme: (1R,6R)-2-succinyl-6-hydroxy-2,4-cyclohexadiene-1-carboxylate synthase [Escherichia coli], encoded by menH (b2263); located in cytosol
   enzyme: (1R,6R)-2-succinyl-6-hydroxy-2,4-cyclohexadiene-1-carboxylate synthase, gene not recorded (protein PHYLLO [multifunctional])
   enzyme: (1R,6R)-2-succinyl-6-hydroxy-2,4-cyclohexadiene-1-carboxylate synthase [Arabidopsis thaliana], encoded by PHYLLO; located in chloroplast
4. (1R,6R)-6-hydroxy-2-succinylcyclohexa-2,4-diene-1-carboxylate => 2-succinylbenzoate + H2O (EC 4.2.1.113; O-SUCCINYLBENZOATE-COA-SYN-RXN)
   enzyme: o-succinylbenzoate synthase, gene not recorded (protein PHYLLO [multifunctional])
   enzyme: o-succinylbenzoate synthase [Escherichia coli], encoded by menC (b2261); cofactors: Mg2+; located in cytosol
   enzyme: O-succinylbenzoate synthase, gene not recorded; cofactors: thiamine diphosphate, Mn2+
   enzyme: o-succinylbenzoate synthase [Bacillus subtilis], encoded by menC (BSU30780)
   enzyme: o-succinylbenzoate synthase [Arabidopsis thaliana], encoded by PHYLLO; located in chloroplast
5. 2-succinylbenzoate + coenzyme A + ATP => 4-(2'-carboxyphenyl)-4-oxobutyryl-CoA + AMP + diphosphate (EC 6.2.1.26; O-SUCCINYLBENZOATE-COA-LIG-RXN)
   enzyme: 2-succinylbenzoate--CoA ligase [Enterococcus faecalis], encoded by menE (EF_0446)
   enzyme: o-succinylbenzoate--CoA ligase [Synechocystis sp. PCC 6803], encoded by menE (Q55182)
   enzyme: 2-succinylbenzoate--CoA ligase [Bacillus subtilis], encoded by menE (BSU30790)
   enzyme: o-succinylbenzoate—CoA ligase [Escherichia coli], encoded by menE (b2260); cofactors: Mg2+; inhibited by Fe2+, Hg2+, diethylpyrocarbonate; located in cytosol
6. H+ + 4-(2'-carboxyphenyl)-4-oxobutyryl-CoA => 1,4-dihydroxy-2-naphthoyl-CoA + H2O (EC 4.1.3.36; NAPHTHOATE-SYN-RXN)
   enzyme: naphthoyl-CoA synthase [Bacillus subtilis], encoded by menB (BSU30800)
   enzyme: 1,4-dihydroxy-2-naphthoyl-CoA synthase [Escherichia coli], encoded by menB (b2262); cofactors: hydrogencarbonate; inhibited by 1,4-dihydroxy-2-naphthoyl-CoA (competitive), nitrate (competitive); located in cytosol
   enzyme: naphthoyl-CoA synthase [Synechocystis sp. PCC 6803], encoded by menB (P73495)
   enzyme: naphthoyl-CoA synthase [Mycobacterium tuberculosis], encoded by menB (Rv0548c)
7. 1,4-dihydroxy-2-naphthoyl-CoA + H2O => H+ + 1,4-dihydroxy-2-naphthoate + coenzyme A (EC 3.1.2.28; RXN-9311)
   enzyme: 1,4-dihydroxy-2-naphthoyl-CoA thioesterase, gene not recorded (protein DHNA-CoA thioesterase)
   enzyme: 1,4-dihydroxy-2-naphthoyl-CoA thiolesterase, gene not recorded (protein PHYLLO [multifunctional])
   enzyme: 1,4-dihydroxy-2-naphthoyl-CoA hydrolase [Synechocystis sp. PCC 6803], encoded by slr0204
   enzyme: 1,4-dihydroxy-2-naphthoyl-CoA thioesterase [Arabidopsis thaliana], encoded by DHNAT2 (At5g48950); located in peroxisome
   enzyme: 1,4-dihydroxy-2-naphthoyl-CoA hydrolase [Escherichia coli], encoded by menI (b1686); located in cytosol
   enzyme: 1,4-dihydroxy-2-naphthoyl-CoA hydrolase [Arabidopsis thaliana], encoded by DHNAT1; located in peroxisome
   enzyme: 1,4-dihydroxy-2-naphthoyl-CoA hydrolase [Arabidopsis thaliana], encoded by PHYLLO; located in chloroplast
8. (2E,6E)-farnesyl diphosphate + 4 isopentenyl diphosphate => all-trans-heptaprenyl diphosphate + 4 diphosphate (EC 2.5.1.30; TRANS-HEXAPRENYLTRANSTRANSFERASE-RXN)
   enzyme: heptaprenyl diphosphate synthase [Bacillus subtilis], encoded by hepS (BSU22760) + hepT (BSU22740); activated by Mg2+ (allosteric)
9. H+ + all-trans-heptaprenyl diphosphate + 1,4-dihydroxy-2-naphthoate => demethylmenaquinol-7 + diphosphate + CO2 (EC 2.5.1.74; RXN-9190)
   enzyme: 1,4-dihydroxy-2-naphthoate heptaprenyltransferase [Bacillus subtilis], encoded by menA (BSU38490)
   follows step 7
10. S-adenosyl-L-methionine + demethylmenaquinol-7 => menaquinol-7 + S-adenosyl-L-homocysteine + H+ (EC 2.1.1.163; RXN-9191)
   enzyme: S-adenosylmethionine:2-demethylmenaquinol-7 methyltransferase [Geobacillus stearothermophilus], encoded by menH (O86169)

Genes (21): ICS1, pchA, vibC, menF, entC, dhbC, irp9, ICS, menD, PHYLLO, menH, menC, menE, menB, slr0204, DHNAT2, menI, DHNAT1, hepS, hepT, menA

Identifier: PWY-5840
Synonyms: vitamin K2 biosynthesis; superpathway of menaquinone-7 biosynthesis
Pathway class: Menaquinol Biosynthesis
Sub-pathways: menaquinol-7 biosynthesis; heptaprenyl diphosphate biosynthesis; 2-carboxy-1,4-naphthoquinol biosynthesis
Linked pathways: (2E,6E)-farnesyl diphosphate -> trans, trans-farnesyl diphosphate biosynthesis; chorismate -> chorismate biosynthesis I
Expected taxonomic range: Archaea; Bacteria
Key reactions: o-succinylbenzoate-CoA ligase
